superpathway of inositol phosphate compounds

Organism: Homo sapiens
Source: HumanCyc (Pathway Commons 12) PWY-6371

Steps in order:

(1) a CDP-diacylglycerol + myo-inositol → an L-1-phosphatidyl-inositol + CMP + H+
Reaction: a CDP-diacylglycerol + myo-inositol -> H+ + CMP + an L-1-phosphatidyl-inositol
Compartment: cytosol
Catalyst: CDP-diacylglycerol--inositol 3-phosphatidyltransferase (CDIPT) [Golgi membrane]; inhibited by Zn2+; inhibited by diphosphate; inhibited by phosphate; inhibited by Ca2+; activated by Mn2+; activated by Mg2+ (EC 2.7.8.11)
Where:
  a CDP-diacylglycerol = CDP-diacylglycerol
  an L-1-phosphatidyl-inositol = 1-phosphatidyl-1D-myo-inositol
References, PMID: 8110188, 9407135
Leads to: step 6, step 2

(2) an L-1-phosphatidyl-inositol + ATP → a 1-phosphatidyl-1D-myo-inositol 3-phosphate + ADP + H+
Reaction: ATP + an L-1-phosphatidyl-inositol -> ADP + H+ + a 1-phosphatidyl-1D-myo-inositol 3-phosphate
Compartment: cytosol
Catalyst: PI3K (PIK3CG) | phosphoinositide-3-kinase, class 3; inhibited by wortmanin; activated by Mn2+ | VPS34 (PIK3C3) (EC 2.7.1.137)
Where:
  a 1-phosphatidyl-1D-myo-inositol 3-phosphate = 1-phosphatidyl-1D-myo-inositol 3-phosphate
  phosphoinositide-3-kinase, class 3 = complex of phosphoinositide-3-kinase regulatory subunit p150 (PIK3R4), VPS34 (PIK3C3)
  wortmanin = wortmannin
References, PMID: 7628435
Leads to: step 3

(3) a 1-phosphatidyl-1D-myo-inositol 3-phosphate + ATP → 1-phosphatidyl-1D-myo-inositol 3,5-bisphosphate + ADP + H+
Reaction: ATP + a 1-phosphatidyl-1D-myo-inositol 3-phosphate -> ADP + H+ + 1-phosphatidyl-1D-myo-inositol 3,5-bisphosphate
Compartment: cytosol
Catalyst: FYVE finger-containing phosphoinositide kinase (PIKFYVE) (EC 2.7.1.150)
References, PMID: 17956977
Leads to: step 4, step 5

(4) 1-phosphatidyl-1D-myo-inositol 3,5-bisphosphate + H2O → a 1-phosphatidyl-1D-myo-inositol 3-phosphate + phosphate
Reaction: H2O + 1-phosphatidyl-1D-myo-inositol 3,5-bisphosphate -> a 1-phosphatidyl-1D-myo-inositol 3-phosphate + phosphate
Compartment: cytosol
Catalyst: phosphatidylinositide phosphatase SAC1 (SACM1L) [Golgi membrane] | Sac3 (FIG4) (EC 3.1.3.-)
References, PMID: 14527956, 17556371
Leads to: step 3

(5) 1-phosphatidyl-1D-myo-inositol 3,5-bisphosphate + H2O → a 1-phosphatidyl-1D-myo-inositol 5-phosphate + phosphate
Reaction: H2O + 1-phosphatidyl-1D-myo-inositol 3,5-bisphosphate -> a 1-phosphatidyl-1D-myo-inositol 5-phosphate + phosphate
Compartment: cytosol
Catalyst: myotubularin-related protein 3 (MTMR3); activated by a 1-phosphatidyl-1D-myo-inositol 5-phosphate | MTMR14 (EC 3.1.3.-)
Where:
  a 1-phosphatidyl-1D-myo-inositol 5-phosphate = 1-phosphatidyl-1D-myo-inositol 5-phosphate
References, PMID: 11676921, 17008356
Leads to: step 9

(6) an L-1-phosphatidyl-inositol + ATP → a 1-phosphatidyl-1D-myo-inositol 4-phosphate + ADP + H+
Reaction: ATP + an L-1-phosphatidyl-inositol -> a 1-phosphatidyl-1D-myo-inositol 4-phosphate + ADP + H+
Compartment: cytosol
Catalyst: phosphatidylinositol 4-kinase type-2 beta (PI4K2B) [plasma membrane] | phosphatidylinositol 4-kinase, catalytic, alpha polypeptide isoform 1 [Golgi-associated vesicle] | phosphatidylinositol 4-kinase beta (PI4KB); inhibited by wortmanin | phosphatidylinositol 4 kinase alpha (PI4KA) | phosphatidylinositol 4-kinase type 2-alpha (PI4K2A); inhibited by adenosine (EC 2.7.1.67)
Where:
  a 1-phosphatidyl-1D-myo-inositol 4-phosphate = 1-phosphatidyl-1D-myo-inositol 4-phosphate
References, PMID: 12324459, 9148941, 11279162
Leads to: step 7, step 30

(7) a 1-phosphatidyl-1D-myo-inositol 4-phosphate + ATP → a 1-phosphatidyl-1D-myo-inositol 4,5-bisphosphate + ADP + H+
Reaction: ATP + a 1-phosphatidyl-1D-myo-inositol 4-phosphate -> ADP + H+ + a 1-phosphatidyl-1D-myo-inositol 4,5-bisphosphate
Compartment: cytosol
Catalyst: Phosphatidylinositol-4-phosphate 5-kinase-like protein 1 (PIP5KL1) | phosphatidylinositol 4-kinase, catalytic, alpha polypeptide isoform 1 [Golgi-associated vesicle] | phosphatidylinositol 4 phosphate 5 kinase | Phosphatidylinositol-5-phosphate 4-kinase type-2 beta (PIP4K2B) [cytoplasm] | phosphatidylinositol-4-phosphate 5-kinase, type 1 beta (PIP5K1B); activated by a 2,3,4-saturated L-phosphatidate | phosphatidylinositol-4-phosphate 5-kinase, type 1 gamma (PIP5K1C); activated by a 2,3,4-saturated L-phosphatidate | phosphatidylinositol-4-phosphate 5-kinase type 1 alpha (PIP5K1A); activated by a 1,2-diacyl-sn-glycerol-3-phosphate; activated by heparin; activated by spermine (EC 2.7.1.68)
Where:
  a 1-phosphatidyl-1D-myo-inositol 4,5-bisphosphate = 1-phosphatidyl-1D-myo-inositol 4,5-bisphosphate
  a 1,2-diacyl-sn-glycerol-3-phosphate = phosphatidic acid
References, PMID: 9535851, 2170402
Leads to: step 8, step 10, step 29

(8) a 1-phosphatidyl-1D-myo-inositol 4,5-bisphosphate + H2O → a 1-phosphatidyl-1D-myo-inositol 5-phosphate + phosphate
Reaction: H2O + a 1-phosphatidyl-1D-myo-inositol 4,5-bisphosphate -> a 1-phosphatidyl-1D-myo-inositol 5-phosphate + phosphate
Compartment: cytosol
Catalyst: type II phosphatidylinositol 4,5-bisphosphate 4-phosphatase (PIP4P2) [late endosome membrane] | type I phosphatidylinositol 4,5-bisphosphate 4-phosphatase (PIP4P1) [late endosome membrane] (EC 3.1.3.78)
References, PMID: 16365287
Leads to: step 9

(9) a 1-phosphatidyl-1D-myo-inositol 5-phosphate + ATP → a 1-phosphatidyl-1D-myo-inositol 4,5-bisphosphate + ADP + H+
Reaction: a 1-phosphatidyl-1D-myo-inositol 5-phosphate + ATP -> ADP + H+ + a 1-phosphatidyl-1D-myo-inositol 4,5-bisphosphate
Compartment: cytosol
Catalyst: Phosphatidylinositol-5-phosphate 4-kinase type-2 gamma (PIP4K2C) | PIP4K (PIP4K2A) [membrane]; inhibited by heparin (EC 2.7.1.149)
References, PMID: 9367159, 2538472
Leads to: step 8, step 10

(10) a 1-phosphatidyl-1D-myo-inositol 4,5-bisphosphate + H2O → a 1,2-diacylglycerol + D-myo-inositol (1,4,5)-trisphosphate + H+
Reaction: H2O + a 1-phosphatidyl-1D-myo-inositol 4,5-bisphosphate -> a 1,2-diacylglycerol + H+ + D-myo-inositol (1,4,5)-trisphosphate
Compartment: cytosol
Catalyst: phospholipase Cgamma2 (PLCG2); activated by Ca2+ | PLC-L3 (PLCH1) | 1-phosphatidylinositol-4,5-bisphosphate phosphodiesterase delta-3 (PLCD3) | phospholipase C epsilon1 (PLCE1) | phospholipase Cbeta2 (PLCB2); activated by Ca2+ | 1-phosphatidylinositol-4,5-bisphosphate phosphodiesterase beta-4 (PLCB4) | phospholipase Cdelta1 (PLCD1); activated by Ca2+ | 1-phosphatidylinositol 4,5-bisphosphate phosphodiesterase beta | PLC-II (PLCG1) | hPLCD4 | PLC-L4 (PLCH2) | 1-phosphatidylinositol-4,5-bisphosphate phosphodiesterase zeta-1 (PLCZ1) | PLC-I (PLCB1) | 1-phosphatidylinositol-4,5-bisphosphate phosphodiesterase beta-3 (PLCB3) [membrane] (EC 3.1.4.11)
Where:
  a 1,2-diacylglycerol = 1,2-diacyl-sn-glycerol
References, PMID: 12181444, 12359094, 11022047, 1644792, 9588182
Leads to: step 11

(11) D-myo-inositol (1,4,5)-trisphosphate + ATP → D-myo-inositol (1,3,4,5)-tetrakisphosphate + ADP + H+
Reaction: D-myo-inositol (1,4,5)-trisphosphate + ATP -> D-myo-inositol (1,3,4,5)-tetrakisphosphate + ADP + H+
Compartment: cytosol
Catalyst: IP3K (ITPKB); activated by Ca2+ | inositol-trisphosphate 3-kinase C (ITPKC); activated by Ca2+ | inositol 1,3,4,6-tetrakisphosphate 5-kinase (IPMK) [nuclear lumen] | IP3K (ITPKA); activated by Ca2+ (EC 2.7.1.127)
References, PMID: 9374536, 11846419, 11085927, 12223481
Leads to: step 13, step 12

(12) D-myo-inositol (1,3,4,5)-tetrakisphosphate + H2O → D-myo-inositol (1,4,5)-trisphosphate + phosphate
Reaction: D-myo-inositol (1,3,4,5)-tetrakisphosphate + H2O -> D-myo-inositol (1,4,5)-trisphosphate + phosphate
Compartment: cytosol
Catalyst: multiple inositol polyphosphate phosphatase 1 (MINPP1) [endoplasmic reticulum] | PTEN (EC 3.1.3.62)
References, PMID: 9923613, 9593664
Leads to: step 11

(13) D-myo-inositol (1,3,4,5)-tetrakisphosphate + H2O → D-myo-inositol (1,3,4)-trisphosphate + phosphate
Reaction: D-myo-inositol (1,3,4,5)-tetrakisphosphate + H2O -> D-myo-inositol (1,3,4)-trisphosphate + phosphate
Compartment: cytosol
Catalyst: phosphatidylinositol-4,5-bisphosphate 5-phosphatase, A (INPP5J) | SKIP (INPP5K) | synaptojanin 2 (SYNJ2) | HP51CN (INPP5D); inhibited by p-hydroxymercuribenzoate; inhibited by 2,3-diphosphoglycerate | synaptojanin 1 (SYNJ1) | 5PTASE (INPP5A); activated by Mg2+; inhibited by 2,3-diphosphoglycerate | 5PTASE (INPP5A) | 5PTASE (INPP5B) | SHIP2 (INPPL1) | inositol polyphosphate 5-phosphatase OCRL1 (EC 3.1.3.56)
Where:
  p-hydroxymercuribenzoate = p-hydroxymercuribenzoic acid
References, PMID: 10753883, 9388224, 8769125, 8552192, 8383126, 1718960, 9824312, 7761412, 10593988
Leads to: step 14

(14) D-myo-inositol (1,3,4)-trisphosphate + ATP → D-myo-inositol (1,3,4,6)-tetrakisphosphate + ADP + H+
Reaction: ATP + D-myo-inositol (1,3,4)-trisphosphate -> ADP + H+ + D-myo-inositol (1,3,4,6)-tetrakisphosphate
Compartment: cytosol
Catalyst: inositol-polyphosphate kinase/phosphatase (ITPK1) (EC 2.7.1.159)
References, PMID: 11042108
Leads to: step 15

(15) D-myo-inositol (1,3,4,6)-tetrakisphosphate + ATP → D-myo-inositol (1,3,4,5,6)-pentakisphosphate + ADP + H+
Reaction: ATP + D-myo-inositol (1,3,4,6)-tetrakisphosphate -> ADP + H+ + D-myo-inositol (1,3,4,5,6)-pentakisphosphate
Compartment: cytosol
Catalyst: inositol 1,3,4,6-tetrakisphosphate 5-kinase (IPMK) [nuclear lumen] (EC 2.7.1.140)
Where:
  D-myo-inositol (1,3,4,5,6)-pentakisphosphate = myo-inositol 1,3,4,5,6-pentakisphosphate
References, PMID: 12223481
Leads to: step 21, step 18, step 20, step 16

(16) D-myo-inositol (1,3,4,5,6)-pentakisphosphate + H2O → D-myo-inositol (1,4,5,6)-tetrakisphosphate + phosphate
Reaction: H2O + D-myo-inositol (1,3,4,5,6)-pentakisphosphate -> D-myo-inositol (1,4,5,6)-tetrakisphosphate + phosphate
Compartment: cytosol
Catalyst: multiple inositol polyphosphate phosphatase 1 (MINPP1) [endoplasmic reticulum] (EC 3.1.3.-)
References, PMID: 7832765
Leads to: step 17

(17) D-myo-inositol (1,4,5,6)-tetrakisphosphate + ATP → D-myo-inositol (1,3,4,5,6)-pentakisphosphate + ADP + H+
The recombinant human protein catalyze the conversion of D-myo-inositol (1,4,5,6)-tetrakisphosphate to cpd-1107 in vitro, with apparent Vmax of 42 nmol product formed/min/mg protein (PMID 16293229).
Reaction: ATP + D-myo-inositol (1,4,5,6)-tetrakisphosphate -> ADP + H+ + D-myo-inositol (1,3,4,5,6)-pentakisphosphate
Compartment: cytosol
Catalyst: inositol 1,3,4,6-tetrakisphosphate 5-kinase (IPMK) [nuclear lumen] (EC 2.7.1.151)
References, PMID: 16293229
Leads to: step 20, step 16

(18) D-myo-inositol (1,3,4,5,6)-pentakisphosphate + H2O → D-myo-inositol (3,4,5,6)-tetrakisphosphate + phosphate
Reaction: H2O + D-myo-inositol (1,3,4,5,6)-pentakisphosphate -> D-myo-inositol (3,4,5,6)-tetrakisphosphate + phosphate
Compartment: cytosol
Catalyst: inositol-polyphosphate kinase/phosphatase (ITPK1); activated by D-myo-inositol (1,3,4)-trisphosphate (EC 3.1.3.-)
Leads to: step 19

(19) D-myo-inositol (3,4,5,6)-tetrakisphosphate + ATP → D-myo-inositol (1,3,4,5,6)-pentakisphosphate + ADP + H+
Reaction: D-myo-inositol (3,4,5,6)-tetrakisphosphate + ATP -> ADP + H+ + D-myo-inositol (1,3,4,5,6)-pentakisphosphate
Compartment: cytosol
Catalyst: inositol-polyphosphate kinase/phosphatase (ITPK1) (EC 2.7.1.134)
References, PMID: 11042108
Leads to: step 18, step 20

(20) D-myo-inositol (1,3,4,5,6)-pentakisphosphate + ATP → a diphospho-1D-myo-inositol tetrakisphosphate + ADP
Reaction: ATP + D-myo-inositol (1,3,4,5,6)-pentakisphosphate -> a diphospho-1D-myo-inositol tetrakisphosphate + ADP
Compartment: cytosol
Catalyst: inositol hexakisphosphate kinase 3 (IP6K3) | inositol 1,3,4,6-tetrakisphosphate 5-kinase (IPMK) [nuclear lumen] | inositol hexakisphosphate kinase 2 (IP6K2) [nuclear lumen] | inositol hexakisphosphate and diphosphoinositol-pentakisphosphate kinase 1 (PPIP5K1) | inositol hexakisphosphate kinase 1 (IP6K1) | inositol hexakisphosphate/diphosphoinositol-pentakisphosphate kinase 2 (PPIP5K2) (EC 2.7.4.21)
References, PMID: 11226235, 10827188, 11502751
Leads to: step 21

(21) D-myo-inositol (1,3,4,5,6)-pentakisphosphate + ATP → 1D-myo-inositol 1,2,3,4,5,6-hexakisphosphate + ADP + H+
Reaction: ATP + D-myo-inositol (1,3,4,5,6)-pentakisphosphate -> ADP + H+ + 1D-myo-inositol 1,2,3,4,5,6-hexakisphosphate
Compartment: cytosol
Catalyst: inositol-1,3,4,5,6-pentakisphosphate 2-kinase (IPPK) (EC 2.7.1.158)
References, PMID: 12084730
Leads to: step 22, step 27, step 23

(22) 1D-myo-inositol 1,2,3,4,5,6-hexakisphosphate + ATP + H+ → 5-diphospho-1D-myo-inositol (1,2,3,4,6)pentakisphosphate + ADP
Reaction: ATP + H+ + 1D-myo-inositol 1,2,3,4,5,6-hexakisphosphate -> ADP + 5-diphospho-1D-myo-inositol (1,2,3,4,6)pentakisphosphate
Compartment: cytosol
Catalyst: inositol hexakisphosphate kinase 2 (IP6K2) [nuclear lumen] | inositol hexakisphosphate kinase 1 (IP6K1) | inositol hexakisphosphate kinase 3 (IP6K3) | inositol hexakisphosphate and diphosphoinositol-pentakisphosphate kinase 1 (PPIP5K1) | inositol hexakisphosphate/diphosphoinositol-pentakisphosphate kinase 2 (PPIP5K2) (EC 2.7.4.21)
Where:
  5-diphospho-1D-myo-inositol (1,2,3,4,6)pentakisphosphate = 5-diphospho-1D-myo-inositol pentakisphosphate
References, PMID: 10827188, 10574768, 11502751
Leads to: step 25, step 23, step 26

(23) 1D-myo-inositol 1,2,3,4,5,6-hexakisphosphate + ATP + H+ → 1-diphospho-1D-myo-inositol (2,3,4,5,6)pentakisphosphate + ADP
Reaction: ATP + H+ + 1D-myo-inositol 1,2,3,4,5,6-hexakisphosphate -> ADP + 1-diphospho-1D-myo-inositol (2,3,4,5,6)pentakisphosphate
Compartment: cytosol
Catalyst: inositol hexakisphosphate kinase 3 (IP6K3) | inositol hexakisphosphate kinase 2 (IP6K2) [nuclear lumen] | inositol hexakisphosphate and diphosphoinositol-pentakisphosphate kinase 1 (PPIP5K1) | inositol hexakisphosphate kinase 1 (IP6K1) | inositol hexakisphosphate/diphosphoinositol-pentakisphosphate kinase 2 (PPIP5K2) (EC 2.7.4.21)
References, PMID: 18981179
Leads to: step 24

(24) 1-diphospho-1D-myo-inositol (2,3,4,5,6)pentakisphosphate + ATP → 1,5-bisdiphosphoinositol-1D-myo-inositol (2,3,4,6)tetrakisphosphate + ADP
Reaction: ATP + 1-diphospho-1D-myo-inositol (2,3,4,5,6)pentakisphosphate -> 1,5-bisdiphosphoinositol-1D-myo-inositol (2,3,4,6)tetrakisphosphate + ADP
Compartment: cytosol
Catalyst: inositol hexakisphosphate/diphosphoinositol-pentakisphosphate kinase 2 (PPIP5K2) | inositol hexakisphosphate and diphosphoinositol-pentakisphosphate kinase 1 (PPIP5K1) | inositol hexakisphosphate kinase 2 (IP6K2) [nuclear lumen] | inositol hexakisphosphate kinase 1 (IP6K1) | inositol hexakisphosphate kinase 3 (IP6K3) (EC 2.7.4.24)
References, PMID: 18981179

(25) 5-diphospho-1D-myo-inositol (1,2,3,4,6)pentakisphosphate + ATP → 1,5-bisdiphosphoinositol-1D-myo-inositol (2,3,4,6)tetrakisphosphate + ADP
Reaction: ATP + 5-diphospho-1D-myo-inositol (1,2,3,4,6)pentakisphosphate -> 1,5-bisdiphosphoinositol-1D-myo-inositol (2,3,4,6)tetrakisphosphate + ADP
Compartment: cytosol
Catalyst: inositol hexakisphosphate and diphosphoinositol-pentakisphosphate kinase 1 (PPIP5K1) | inositol hexakisphosphate/diphosphoinositol-pentakisphosphate kinase 2 (PPIP5K2) (EC 2.7.4.24)
References, PMID: 18981179

(26) 5-diphospho-1D-myo-inositol (1,2,3,4,6)pentakisphosphate + ATP → 3,5-bisdiphosphoinositol-1D-myo-inositol (2,3,4,6)tetrakisphosphate + ADP
Reaction: ATP + 5-diphospho-1D-myo-inositol (1,2,3,4,6)pentakisphosphate -> 3,5-bisdiphosphoinositol-1D-myo-inositol (2,3,4,6)tetrakisphosphate + ADP
Compartment: cytosol
Catalyst: inositol hexakisphosphate and diphosphoinositol-pentakisphosphate kinase 1 (PPIP5K1) | inositol hexakisphosphate/diphosphoinositol-pentakisphosphate kinase 2 (PPIP5K2) (EC 2.7.4.24)
References, PMID: 18981179

(27) 1D-myo-inositol 1,2,3,4,5,6-hexakisphosphate + ATP + H+ → 3-diphospho-1D-myo-inositol (1,2,4,5,6)pentakisphosphate + ADP
Reaction: ATP + H+ + 1D-myo-inositol 1,2,3,4,5,6-hexakisphosphate -> ADP + 3-diphospho-1D-myo-inositol (1,2,4,5,6)pentakisphosphate
Compartment: cytosol
Catalyst: inositol hexakisphosphate and diphosphoinositol-pentakisphosphate kinase 1 (PPIP5K1) | inositol hexakisphosphate kinase 2 (IP6K2) [nuclear lumen] | inositol hexakisphosphate/diphosphoinositol-pentakisphosphate kinase 2 (PPIP5K2) | inositol hexakisphosphate kinase 3 (IP6K3) | inositol hexakisphosphate kinase 1 (IP6K1) (EC 2.7.4.21)
References, PMID: 18981179
Leads to: step 28

(28) 3-diphospho-1D-myo-inositol (1,2,4,5,6)pentakisphosphate + ATP → 3,5-bisdiphosphoinositol-1D-myo-inositol (2,3,4,6)tetrakisphosphate + ADP
Reaction: ATP + 3-diphospho-1D-myo-inositol (1,2,4,5,6)pentakisphosphate -> 3,5-bisdiphosphoinositol-1D-myo-inositol (2,3,4,6)tetrakisphosphate + ADP
Compartment: cytosol
Catalyst: inositol hexakisphosphate kinase 2 (IP6K2) [nuclear lumen] | inositol hexakisphosphate kinase 3 (IP6K3) | inositol hexakisphosphate and diphosphoinositol-pentakisphosphate kinase 1 (PPIP5K1) | inositol hexakisphosphate kinase 1 (IP6K1) | inositol hexakisphosphate/diphosphoinositol-pentakisphosphate kinase 2 (PPIP5K2) (EC 2.7.4.24)
References, PMID: 18981179

(29) a 1-phosphatidyl-1D-myo-inositol 4,5-bisphosphate + ATP → 1-phosphatidyl-1D-myo-inositol 3,4,5-trisphosphate + ADP + H+
Reaction: ATP + a 1-phosphatidyl-1D-myo-inositol 4,5-bisphosphate -> ADP + H+ + 1-phosphatidyl-1D-myo-inositol 3,4,5-trisphosphate
Compartment: cytosol
Catalyst: phosphatidylinositol 3-kinase, class IB, p110gamma/p87; inhibited by wortmanin | phosphatidylinositol 3-kinase class IA p110delta/p85beta | PI3K (PIK3CA) | phosphatidylinositol 3-kinase class IA p110alpha/p85alpha; inhibited by wortmanin | PI3K (PIK3CG) | PI3K (PIK3CB) | phosphatidylinositol 3-kinase class IA p110beta/p85gamma | phosphatidylinositol 3-kinase, class IB, p110gamma/p101 (EC 2.7.1.153)
Where:
  phosphatidylinositol 3-kinase, class IB, p110gamma/p87 = complex of PIK3R6, PI3K (PIK3CG)
  phosphatidylinositol 3-kinase class IA p110delta/p85beta = complex of PI3K (PIK3CD), phosphatidylinositol 3-kinase regulatory subunit p85beta (PIK3R2)
  phosphatidylinositol 3-kinase class IA p110alpha/p85alpha = complex of phosphatidylinositol 3-kinase regulatory subunit p85alpha (PIK3R1), PI3K (PIK3CA)
  phosphatidylinositol 3-kinase class IA p110beta/p85gamma = complex of PI3K (PIK3CB), p55PIK (PIK3R3)
  phosphatidylinositol 3-kinase, class IB, p110gamma/p101 = complex of FOAP-2 (PIK3R5), PI3K (PIK3CG)
References, PMID: 7624799, 16476736, 9113989, 19036708, 8246984, 11752399, 11916960, 12507995

(30) a 1-phosphatidyl-1D-myo-inositol 4-phosphate + ATP → a 1-phosphatidyl-1D-myo-inositol 3,4-bisphosphate + ADP + H+
Reaction: ATP + a 1-phosphatidyl-1D-myo-inositol 4-phosphate -> ADP + H+ + a 1-phosphatidyl-1D-myo-inositol 3,4-bisphosphate
Compartment: cytosol
Catalyst: PIK3R6 | phosphatidylinositol 3-kinase C2 domain-containing beta polypeptide (PIK3C2B); inhibited by wortmanin; activated by Ca2+; activated by Mg2+ | phosphoinositide-3-kinase, class 2, alpha polypeptide (PIK3C2A) | FOAP-2 (PIK3R5) | phosphatidylinositol 3-kinase C2 domain-containing gamma polypeptide (PIK3C2G) (EC 2.7.1.154)
Where:
  a 1-phosphatidyl-1D-myo-inositol 3,4-bisphosphate = 1-phosphatidyl-1D-myo-inositol 3,4-bisphosphate
References, PMID: 9830063, 9337861, 9247130

Genes (71): 1-phosphatidylinositol 4,5-bisphosphate phosphodiesterase beta, CDIPT, FIG4, INPP5A, INPP5B, INPP5D, INPP5J, INPP5K, INPPL1, IP6K1, IP6K2, IP6K3, IPMK, IPPK, ITPK1, ITPKA, ITPKB, ITPKC, MINPP1, MTMR14, MTMR3, OCRL, PI4K2A, PI4K2B, PI4KA, PI4KB, PIK3C2A, PIK3C2B, PIK3C2G, PIK3C3, PIK3CA, PIK3CB, PIK3CD, PIK3CG, PIK3R1, PIK3R2, PIK3R3, PIK3R4, PIK3R5, PIK3R6, PIKFYVE, PIP4K2A, PIP4K2B, PIP4K2C, PIP4P1, PIP4P2, PIP5K1A, PIP5K1B, PIP5K1C, PIP5KL1, PLCB1, PLCB2, PLCB3, PLCB4, PLCD1, PLCD3, PLCD4, PLCE1, PLCG1, PLCG2, PLCH1, PLCH2, PLCZ1, PPIP5K1, PPIP5K2, PTEN, SACM1L, SYNJ1, SYNJ2, phosphatidylinositol 4 phosphate 5 kinase, phosphatidylinositol 4-kinase, catalytic, alpha polypeptide isoform 1